Effect of TRPV4 on BCI response
An Integrated Analysis of Transcriptomics and Metabolomics Elucidates the Role and Mechanism of TRPV4 in Blunt Cardiac Injury. Liancong Gao, et al. Metabolites. 2025 Aug;15(8). PMC12388018, F7

Effect of TRPV4 on BCI response. (The blue dashed boxes represent different pathways, and the genes with colored heatmap bars also represent the key genes regulated by TRPV4.)

Text mining of the figure suggests these Homo sapiens genes: ADIPOQ, ATM, ATR, MYC, CDK2, MALL, CD14, HTRA2, BAD
